Category: RNase MRP complex subunits
Organism: Homo sapiens
Source: HGNC, mainclass

Members (11):
- C18orf21, NEPRO, POP1, POP4, POP5, POP7, RPP14, RPP25, RPP30, RPP38, RPP40